Relations between molecules in a Homo sapiens pathway from INOH.
The pairs below are inferred automatically from reactions and complexes. Any citations are for those, not for the pair itself. Where INOH names a whole class, such as kinases, every member is listed, tested or not.

- Found in complexes with one another: SMAD1, SMAD4 [PMID 10232991, 10775259, 11752591, 14681455, 15871923, 16123801 and 1 more].
- Found in complexes with one another: SMAD2, SMAD4 [PMID 9389648, 10199400, 11752591, 14681455, 15871923, 16123801 and 5 more].
- Found in complexes with one another: SMAD3, SMAD4 [PMID 9732876, 10220381, 10575014, 10942775, 11432852, 11752591 and 11 more].
- Found in complexes with one another: SMAD4, SMAD5 [PMID 11752591, 15871923, 16123801].
- Found in complexes with one another: SMAD4, SMAD9 [PMID 11752591, 15871923, 16123801].

Genes (6): SMAD1, SMAD2, SMAD3, SMAD4, SMAD5, SMAD9

Pathway: Gene expression of smad6/7 by R-smad:smad4 ( TGF-beta_super_family_signaling_pathway(canonical) )